Glutamate [NMDA] receptor subunit zeta-1 (gene GRIN1, UniProt Q05586, HMDBP01635, locus 9q34.3); also called N-methyl-D-aspartate receptor subunit NR1, NMD-R1

Organism: Homo sapiens
Location: Cell membrane; Multi-pass membrane protein; Cell junction; Cell junction; synapse; synapse; postsynaptic cell membrane; postsynaptic cell membrane; postsynaptic density
General function: Involved in ionotropic glutamate receptor activity
Specific function: NMDA receptor subtype of glutamate-gated ion channels with high calcium permeability and voltage-dependent sensitivity to magnesium. Mediated by glycine. This protein plays a key role in synaptic plasticity, synaptogenesis, excitotoxicity, memory acquisition and learning. It mediates neuronal functions in glutamate neurotransmission. Is involved in the cell surface targeting of NMDA receptors
Domains: ANF_receptor (PF01094), CaM_bdg_C0 (PF10562), Lig_chan (PF00060), SBP_bac_3 (PF00497)

Associated metabolites
Calcium; Magnesium; L-Glutamic acid (PMID 17662248); Meperidine (PMID 10735801); Orphenadrine (PMID 17139284, 17016423, 8788072)

Pathways
3-Methylthiofentanyl Action Pathway (SMP00679); Alfentanil Action Pathway (SMP00413); Alvimopan Action Pathway (SMP00685); Anileridine Action Pathway (SMP00674); Benzocaine Action Pathway (SMP00392); Bupivacaine Action Pathway (SMP00393); Buprenorphine Action Pathway (SMP00684); Carfentanil Action Pathway (SMP00414); Chloroprocaine Action Pathway (SMP00394); Citalopram Action Pathway (SMP00424); Cocaine Action Pathway (SMP00395); Codeine Action Pathway (SMP00405); Desipramine Action Pathway (SMP00423); Dezocine Action Pathway (SMP00676); Dibucaine Action Pathway (SMP00396); Dihydromorphine Action Pathway (SMP00689); Dimethylthiambutene Action Pathway (SMP00680); Diphenoxylate Action Pathway (SMP00675); Escitalopram Action Pathway (SMP00425); Ethylmorphine Action Pathway (SMP00681); Fentanyl Action Pathway (SMP00415); Fluoxetine Action Pathway (SMP00426); Heroin Action Pathway (SMP00407); Hydrocodone Action Pathway (SMP00411); Hydromorphone Action Pathway (SMP00410); Imipramine Action Pathway (SMP00422); Ketobemidone  Action Pathway (SMP00690); Levallorphan Action Pathway (SMP00683); Levobupivacaine Action Pathway (SMP00397); Levomethadyl Acetate Action Action Pathway (SMP00677); Levorphanol Action Pathway (SMP00673); Lidocaine (Local Anaesthetic) Action Pathway (SMP00398); Mepivacaine Action Pathway (SMP00399); Methadone Action Pathway (SMP00408); Methadone Metabolism Pathway (SMP00624); Methadyl Acetate Action Pathway (SMP00678); Morphine Action Pathway (SMP00406); Nalbuphine Action Pathway (SMP00691); Naloxone Action Pathway (SMP00688); Naltrexone Action Pathway (SMP00687); Nicotine Action Pathway (SMP00431); Oxybuprocaine Action Pathway (SMP00400); Oxycodone Action Pathway (SMP00409); Oxymorphone Action Pathway (SMP00412); Pentazocine Action Pathway (SMP00686); Prilocaine Action Pathway (SMP00401); Procaine Action Pathway (SMP00402); Proparacaine Action Pathway (SMP00403); Propoxyphene Action Pathway (SMP00672); Remifentanil Action Pathway (SMP00416); Ropivacaine Action Pathway (SMP00404); Sufentanil Action Pathway (SMP00417); Tramadol Action Action Pathway (SMP00671)

Gene Ontology
Component: periplasmic space; outer membrane-bounded periplasmic space; membrane; cell part
Function: ion channel activity; ligand-gated ion channel activity; extracellular ligand-gated ion channel activity; excitatory extracellular ligand-gated ion channel activity; extracellular-glutamate-gated ion channel activity; glutamate receptor activity; ionotropic glutamate receptor activity; molecular transducer activity; signal transducer activity; transporter activity; receptor activity; transmembrane receptor activity; ion transmembrane transporter activity; substrate-specific transmembrane transporter activity; transmembrane transporter activity
Process: ion transport; establishment of localization; transport

References
PMID 15164053, PMID 8406025, PMID 7679115, PMID 7685113, PMID 7622053, PMID 7926821, PMID 7681588, PMID 8316301, PMID 14732708, PMID 10201407